Organism: Thermotoga maritima (strain ATCC 43589 / DSM 3109 / JCM 10099 / NBRC 100826 / MSB8)

Member: Thiamine thiazole synthase, gene thi4 (TM_0787), UniProt Q9WZP4, EC 2.4.2.59
  hydrogen sulfide + glycine + NAD(+) = ADP-5-ethyl-4-methylthiazole-2-carboxylate + nicotinamide + 3 H2O + H(+) [RHEA:55704]
  Cofactors: Fe(2+)
  Evidence for the pathway: by sequence model
Member: Phosphomethylpyrimidine synthase, gene thiC (TM_0788), UniProt Q9WZP5, EC 4.1.99.17
  5-amino-1-(5-phospho-beta-D-ribosyl)imidazole + S-adenosyl-L-methionine = 4-amino-2-methyl-5-(phosphooxymethyl)pyrimidine + CO + 5'-deoxyadenosine + formate + L-methionine + 3 H(+) [RHEA:24840]
  Cofactors: [4Fe-4S] cluster
  Evidence for the pathway: by sequence model
Member: Probable tRNA sulfurtransferase, gene thiI (TM_1694), UniProt Q9X220, EC 2.8.1.4
  [ThiI sulfur-carrier protein]-S-sulfanyl-L-cysteine + a uridine in tRNA + 2 reduced [2Fe-2S]-[ferredoxin] + ATP + H(+) = [ThiI sulfur-carrier protein]-L-cysteine + a 4-thiouridine in tRNA + 2 oxidized [2Fe-2S]-[ferredoxin] + AMP + diphosphate [RHEA:24176]
  [ThiS sulfur-carrier protein]-C-terminal Gly-Gly-AMP + S-sulfanyl-L-cysteinyl-[cysteine desulfurase] + AH2 = [ThiS sulfur-carrier protein]-C-terminal-Gly-aminoethanethioate + L-cysteinyl-[cysteine desulfurase] + A + AMP + 2 H(+) [RHEA:43340]
  Location: Cytoplasm
  Evidence for the pathway: by sequence model

Sub-pathway: 4-amino-2-methyl-5-diphosphomethylpyrimidine from 5-amino-1-(5-phospho-D-ribosyl)imidazole
Member: Bifunctional thiamine biosynthesis protein ThiDN, gene thiDN (TM_0790), UniProt Q9WZP7, EC 2.7.1.49, 2.7.4.7, 2.5.1.3
  4-amino-5-hydroxymethyl-2-methylpyrimidine + ATP = 4-amino-2-methyl-5-(phosphooxymethyl)pyrimidine + ADP + H(+) [RHEA:23096]
  4-amino-2-methyl-5-(phosphooxymethyl)pyrimidine + ATP = 4-amino-2-methyl-5-(diphosphooxymethyl)pyrimidine + ADP [RHEA:19893]
  2-[(2R,5Z)-2-carboxy-4-methylthiazol-5(2H)-ylidene]ethyl phosphate + 4-amino-2-methyl-5-(diphosphooxymethyl)pyrimidine + 2 H(+) = thiamine phosphate + CO2 + diphosphate [RHEA:47844] PMID:12794638
  2-(2-carboxy-4-methylthiazol-5-yl)ethyl phosphate + 4-amino-2-methyl-5-(diphosphooxymethyl)pyrimidine + 2 H(+) = thiamine phosphate + CO2 + diphosphate [RHEA:47848] PMID:12794638
  4-methyl-5-(2-phosphooxyethyl)-thiazole + 4-amino-2-methyl-5-(diphosphooxymethyl)pyrimidine + H(+) = thiamine phosphate + diphosphate [RHEA:22328] PMID:12794638
  Function: Catalyzes the phosphorylation of hydroxymethylpyrimidine phosphate (HMP-P) to HMP-PP, and of HMP to HMP-P.
  Function: Condenses 4-methyl-5-(beta-hydroxyethyl)thiazole monophosphate (THZ-P) and 4-amino-5-hydroxymethyl pyrimidine pyrophosphate (HMP-PP) to form thiamine monophosphate (TMP).

Sub-pathway: thiamine phosphate from 4-amino-2-methyl-5-diphosphomethylpyrimidine and 4-methyl-5-(2-phosphoethyl)-thiazole
Step 1 of 1: Bifunctional thiamine biosynthesis protein ThiDN, gene thiDN (TM_0790), UniProt Q9WZP7, EC 2.7.1.49, 2.7.4.7, 2.5.1.3
  4-amino-5-hydroxymethyl-2-methylpyrimidine + ATP = 4-amino-2-methyl-5-(phosphooxymethyl)pyrimidine + ADP + H(+) [RHEA:23096]
  4-amino-2-methyl-5-(phosphooxymethyl)pyrimidine + ATP = 4-amino-2-methyl-5-(diphosphooxymethyl)pyrimidine + ADP [RHEA:19893]
  2-[(2R,5Z)-2-carboxy-4-methylthiazol-5(2H)-ylidene]ethyl phosphate + 4-amino-2-methyl-5-(diphosphooxymethyl)pyrimidine + 2 H(+) = thiamine phosphate + CO2 + diphosphate [RHEA:47844] PMID:12794638
  2-(2-carboxy-4-methylthiazol-5-yl)ethyl phosphate + 4-amino-2-methyl-5-(diphosphooxymethyl)pyrimidine + 2 H(+) = thiamine phosphate + CO2 + diphosphate [RHEA:47848] PMID:12794638
  4-methyl-5-(2-phosphooxyethyl)-thiazole + 4-amino-2-methyl-5-(diphosphooxymethyl)pyrimidine + H(+) = thiamine phosphate + diphosphate [RHEA:22328] PMID:12794638
  Function: Catalyzes the phosphorylation of hydroxymethylpyrimidine phosphate (HMP-P) to HMP-PP, and of HMP to HMP-P.
  Function: Condenses 4-methyl-5-(beta-hydroxyethyl)thiazole monophosphate (THZ-P) and 4-amino-5-hydroxymethyl pyrimidine pyrophosphate (HMP-PP) to form thiamine monophosphate (TMP).

Pathway: thiamine diphosphate biosynthesis (cofactor biosynthesis) in Thermotoga maritima (strain ATCC 43589 / DSM 3109 / JCM 10099 / NBRC 100826 / MSB8).
